10 reactions in ModelSEED biochemistry, ordered through shared intermediates.

1. ATP + Protein-L-lysine + Ubiquitins <=> PPi + AMP + PROTEIN-N-UBIQUITYL-LYSINE
  ubiquitin:protein-lysine N-ligase (AMP-forming), rxn27404; EC 6.3.2.19
2. Protein-L-lysine + S-ubiquitinyl-E3-independent-E2-Cys <=> H+ + L-Cysteine-Desulfurases + PROTEIN-N-UBIQUITYL-LYSINE
  unnamed reaction, rxn42877; EC 2.3.2.24
3. ATP + L-Cysteine-Desulfurases + N-Alkylglycine <=> PPi + AMP + S-ubiquitinyl-UAP-E1-L-cysteine
  unnamed reaction, rxn47339; EC 6.2.1.45
4. S-ubiquitinyl-UAP-E1-L-cysteine <=> S-ubiquitinyl-UCP-E2-L-cysteine
  unnamed reaction, rxn44492; EC 2.3.2.23
5. S-ubiquitinyl-UCP-E2-L-cysteine <=> S-ubiquitinyl-HECT-E3-UCP-L-cysteine
  unnamed reaction, rxn43388; EC 2.3.2.26
6. Protein-L-lysine + S-ubiquitinyl-HECT-E3-UCP-L-cysteine <=> H+ + L-Cysteine-Desulfurases + PROTEIN-N-UBIQUITYL-LYSINE
  unnamed reaction, rxn45705
7. Protein-L-lysine + S-ubiquitinyl-UCP-E2-L-cysteine <=> H+ + L-Cysteine-Desulfurases + PROTEIN-N-UBIQUITYL-LYSINE
  unnamed reaction, rxn43851; EC 2.3.2.27, 2.3.2.31
8. N-Terminal amino acid + S-ubi-N-term-specific-UCP-E2-L-cysteine <=> H+ + L-Cysteine-Desulfurases + N-terminal-ubiquitinyl-proteins
  unnamed reaction, rxn44820
9. S-ubiquitinyl-UAP-E1-L-cysteine <=> S-ubiquitinyl-E3-independent-E2-Cys
  unnamed reaction, rxn45163
10. S-ubiquitinyl-UAP-E1-L-cysteine <=> S-ubi-N-term-specific-UCP-E2-L-cysteine
  unnamed reaction, rxn47498

These steps belong to the MetaCyc pathway protein ubiquitination.
Classes: Protein Modification; Macromolecule Modification